Target: HSD17B6
Organism: Homo sapiens
Identifier: O14756
Protein name: 17-beta-hydroxysteroid dehydrogenase type 6

Regulation collected from pathway and interaction resources:
- HSF1 (Heat shock factor protein 1) represses transcription of HSD17B6 [ExTRI, TRRUST, DoRothEA confidence D; PMID 10684980, 16278218, 19818013, 25053922]
- E2F4 (Transcription factor E2F4) regulates transcription of HSD17B6 [HTRIdb; PMID 17531812]
- MYC (Myc proto-oncogene protein) regulates transcription of HSD17B6 [HTRIdb; PMID 18414489]

Intercellular roles and location: intracellular, transmembrane